Ortholog: clorobiocin biosynthesis protein CloN2
KEGG ortholog K12723
Symbol: cloN2

[Reactions catalysed]
Pyrrole-2-carbonyl-[pcp] + Peptidyl-carrier protein <=> Pyrrole-2-carbonyl-[pcp] + Peptidyl-carrier protein (R06748)

[Pathways]
Novobiocin biosynthesis (map00401)
Biosynthesis of secondary metabolites (map01110)

[References]
Pojer F et al. Molecular cloning and sequence analysis of the clorobiocin biosynthetic gene cluster: new insights into the biosynthesis of aminocoumarin antibiotics. Microbiology 148:3901-11 (2002) doi:10.1099/00221287-148-12-3901
